A compound

[Properties]
Formula: C11H21O15P2R

[Reactions]
this compound + D-Fructose <=> NDP + Sucrose (R07256, EC 2.4.1.13)
this compound + Amylose <=> NDP + Amylose (R07261, EC 2.4.1.242)
this compound + 3-Phospho-D-glycerate <=> NDP + 2-O-(alpha-D-Glucopyranosyl)-3-phospho-D-glycerate (R09663, EC 2.4.1.266)
this compound + D-Glucose <=> alpha,alpha-Trehalose + NDP (R10525, EC 2.4.1.245)

The compound described above: NDP-glucose
KEGG compound C15541
Also called: NDP-D-glucose; NDP-alpha-D-glucose

[Comment]
Generic compound in reaction hierarchy
UDP-glucose
ADP-glucose

[Cross-references]
PubChem: 17396533
ChEBI: 76533
